SLC4A7 (solute carrier family 4, sodium bicarbonate cotransporter, member 7)
Signalling relations curated in SPIKE. Organism: Homo sapiens.

- Interacts with: YWHAB (Y2H) [PMID 15324660, 17145710, 17353931]